# (GlcA)2
KEGG glycan G10044

Properties
* Mass: 370.3
* Composition: (GlcA)2

Cross-references
* CCSD
* GlyTouCan: G76120MB
* JCGGDB: JCGG-STR007761
